Impaired, Oocyte maturation and ovulation leads to Increased, Oocyte Atresia
Key event relationship 2632, AOP-Wiki
Upstream event: Impaired, Oocyte maturation and ovulation
Downstream event: Increased, Oocyte Atresia

Part of:
- Estrogen Receptor Alpha Agonism leads to Impaired Reproduction (AOP 445)